# mmu-miR-875-5p

Organism: Mus musculus
Source: miRTarBase
Content: experimentally tested microRNA to target interactions; genes are those of the organism named

Repressed targets with strong evidence (1):
- Prdx3 (peroxiredoxin 3): Luciferase reporter assay, qRT-PCR, Western blot (site GUCCUUGUGUGUUCUGAGGUAUU, GUCCUUGUGUGUUCUCAUCUGUU); PMID 23846856

Weak evidence from HITS-CLIP, PMID 19536157 (1):
- Fign (fidgetin)

Weak evidence from HITS-CLIP, PMID 21258322 (4):
Capza1, Mfsd2b, Rwdd4a, Synj2bp

Weak evidence from HITS-CLIP, PMID 25083871 (14):
Vmn2r123, Prkaa1, Rbms3, Zcchc8, Nufip2, Gfod1, Etfbkmt, Stat1, C2cd3, Slc15a2, Nhlrc2, Golt1a, Satb2, Ddx17
